Signaling in Macrophage Activation (SBML model, repository soli/trap-spaces-as-siphons) (part 4 of 4)

Publication: PMID 18433497

BACKGROUND: The complex yet flexible cellular response to pathogens is orchestrated by the interaction of multiple signalling and metabolic pathways. The molecular regulation of this response has been studied in great detail but comprehensive and unambiguous diagrams describing these events are generally unavailable. Four key signalling cascades triggered early-on in the innate immune response are the toll-like receptor, interferon, NF-kappaB and apoptotic pathways, which co-operate to defend cells against a given pathogen. However, these pathways are commonly viewed as separate entities rather than an integrated network of molecular interactions. RESULTS: Here we describe the construction of a logically represented pathway diagram which attempts to integrate these four pathways central to innate immunity using a modified version of the Edinburgh Pathway Notation. The pathway map is available in a number of electronic formats and editing is supported by yEd graph editor software. CONCLUSION: The map presents a powerful visual aid for interpreting the available pathway interaction knowledge and underscores the valuable contribution well constructed pathway diagrams make to communicating large amounts of molecular interaction data. Furthermore, we discuss issues with the limitations and scalability of pathways presented in this fashion, explore options for automated layout of large pathway networks and demonstrate how such maps can aid the interpretation of functional studies.

- PTPN2 [cytosol]: level 1 if S_259 = 1; otherwise 0
   inputs: External_Activator [extracellular] (activates)
- CXCL11gene [cytosol]: level 1 if S_11 = 1; otherwise 0
   inputs: IRF5_IRF5nucleus [cytosol] (activates)
- TLR2 [cytosol]: level 1 if S_259 = 1; otherwise 0
   inputs: External_Activator [extracellular] (activates)
- PMAIPgene [cytosol]: level 1 if S_11 = 1; otherwise 0
   inputs: IRF5_IRF5nucleus [cytosol] (activates)
- EIF2AK2_PRKRA [cytosol]: level 1 if S_269 = 1 and S_116 = 1; otherwise 0
   inputs: EIF2AK2cytoplasm [cytosol] (activates), PRKRA [cytosol] (activates)
- IRF3_IRF5cytoplasm [cytosol]: level 1 if S_281 = 1; otherwise 0
   inputs: IRF5 [cytosol] (activates)
- IRAK4 [cytosol]: level 1 if S_259 = 1; otherwise 0
   inputs: External_Activator [extracellular] (activates)
- Apoptosome [cytosol]: level 1 if S_72 = 1 and S_237 = 1; otherwise 0
   inputs: CASP9 [cytosol] (activates), APAF1_CYCS [cytosol] (activates)
- BID [cytosol]: level 1 if S_259 = 1; otherwise 0
   inputs: External_Activator [extracellular] (activates)
- RIPK1gene [cytosol]: level 1 if S_11 = 1; otherwise 0
   inputs: IRF5_IRF5nucleus [cytosol] (activates)
- BAK1 [cytosol]: level 1 if S_146 = 1; otherwise 0
   inputs: Mitochondrial_Activator [extracellular] (activates)
- TLR9_TLR9 [cytosol]: level 1 if S_130 = 1 and S_158 = 1; otherwise 0
   inputs: Viral_Bacterial_CpG [cytosol] (activates), TLR9 [cytosol] (activates)
- CYCSmytochondria [cytosol]: level 1 if S_146 = 1; otherwise 0
   inputs: Mitochondrial_Activator [extracellular] (activates)
- LPS [cytosol]: level 1 if S_15 = 1; otherwise 0
   inputs: Bacteria [extracellular] (activates)
- BAG4 [cytosol]: level 1 if S_259 = 1 or S_290 = 1; otherwise 0
   inputs: External_Activator [extracellular] (activates), TNF_BAG4_TNFRSF1A [cytosol] (activates)
- IFNA_IFNA [cytosol]: level 1 if S_127 = 1; otherwise 0
   inputs: IFNA [extracellular] (activates)
- ProCASP1 [cytosol]: level 1 if S_259 = 1; otherwise 0
   inputs: External_Activator [extracellular] (activates)
- NFKB2p100_NFKB2p100cytoplasm [cytosol]: level 1 if S_227 = 1 and S_220 = 1; otherwise 0
   inputs: NFKB2p100 [cytosol] (activates), IKBKG_CHUK_IKBKB [cytosol] (activates)
- STAT1_STAT1_IRF9cytoplasm [cytosol]: level 1 if S_88 = 1 and S_316 = 1; otherwise 0
   inputs: IRF9 [cytosol] (activates), STAT1 [cytosol] (activates)
- Viral_Bacterial_CpG [cytosol]: level 1 if S_15 = 1 or S_117 = 1; otherwise 0
   inputs: Bacteria [extracellular] (activates), Virus [extracellular] (activates)
- TNFRSF10A [cytosol]: level 1 if S_259 = 1; otherwise 0
   inputs: External_Activator [extracellular] (activates)
- PKA [cytosol]: level 1 if S_301 = 1; otherwise 0
   inputs: IRF1_IRF1_Activator [extracellular] (activates)
- CHUK_CHUK [cytosol]: level 1 if S_48 = 1 and S_108 = 1; otherwise 0
   inputs: MAP3K14 [cytosol] (activates), CHUK [cytosol] (activates)
- BIRC3gene [cytosol]: level 1 if S_3 = 1; otherwise 0
   inputs: RELAp65_NFBK1p50nucleus [cytosol] (activates)
- IRF2 [cytosol]: level 1 if S_265 = 1; otherwise 0
   inputs: IRF2_Activator [extracellular] (activates)
- TLR9_MYD88_TRAF6 [cytosol]: level 1 if S_247 = 1; otherwise 0
   inputs: TLR9_MYD88_IRAK1_IRAK4_TRAF6 [cytosol] (activates)
- Inactivation_of_Protein_Synthesis [cytosol]: level 1 if S_210 = 1; otherwise 0
   inputs: EIF2S1 [cytosol] (activates)
- ATF2 [cytosol]: level 1 if S_259 = 1; otherwise 0
   inputs: External_Activator [extracellular] (activates)
- Ub [cytosol]: level 1 if S_259 = 1; otherwise 0
   inputs: External_Activator [extracellular] (activates)
- BAK1gene [cytosol]: level 1 if S_11 = 1; otherwise 0
   inputs: IRF5_IRF5nucleus [cytosol] (activates)
- ProCASP4 [cytosol]: level 1 if S_259 = 1; otherwise 0
   inputs: External_Activator [extracellular] (activates)
- IFNB1gene [cytosol]: level 1 if S_216 = 1 or S_8 = 1 or S_53 = 1 or S_3 = 1 and S_204 = 1 and S_27 = 1 and S_19 = 1 and S_166 = 1 or S_11 = 1 or S_204 = 1; otherwise 0
   inputs: IRF3_IRF3nucleus [cytosol] (activates), IRF3_IRF7nucleus [cytosol] (activates), ISGF3nucleus [cytosol] (activates), CBP [cytosol] (activates), STAT1_STAT1nucleus_p2 [cytosol] (activates), IRF5_IRF5nucleus [cytosol] (activates), IRF1_IRF1nucleus [cytosol] (activates), IRF2 [cytosol] (inhibits), ATF2 [cytosol] (activates), RELAp65_NFBK1p50nucleus [cytosol] (activates)
- CFLAR [cytosol]: level 1 if S_259 = 1; otherwise 0
   inputs: External_Activator [extracellular] (activates)
- DIABLOmitochondria [cytosol]: level 1 if S_146 = 1; otherwise 0
   inputs: Mitochondrial_Activator [extracellular] (activates)
- CKII [cytosol]: level 1 if S_301 = 1; otherwise 0
   inputs: IRF1_IRF1_Activator [extracellular] (activates)
- STAT1_STAT1_IRF9nucleus [cytosol]: level 1 if S_157 = 1; otherwise 0
   inputs: STAT1_STAT1_IRF9cytoplasm [cytosol] (activates)
- NFKBIA_RELAp65_NFKB1p50 [cytosol]: level 1 if S_220 = 1 and S_285 = 1 and S_54 = 1 and S_134 = 1 or S_183 = 1 and S_285 = 1 and S_54 = 1 and S_134 = 1; otherwise 0
   inputs: NFKB1_p50 [cytosol] (activates), RELA_p65 [cytosol] (activates), NFKBIA [cytosol] (activates), TNF_IKBKG_Complex [cytosol] (activates), IKBKG_CHUK_IKBKB [cytosol] (activates)
- NFKB2p100_RELBcytoplasm [cytosol]: level 1 if S_227 = 1 and S_83 = 1 and S_161 = 1; otherwise 0
   inputs: NFKB2p100 [cytosol] (activates), RELB [cytosol] (activates), CHUK_CHUK [cytosol] (activates)
- DNA [cytosol]: level 1 if S_259 = 1; otherwise 0
   inputs: External_Activator [extracellular] (activates)
- MDM2gene [cytosol]: level 1 if S_43 = 1; otherwise 0
   inputs: TP53nucleus [cytosol] (activates)
- PRKCD [cytosol]: level 1 if S_259 = 1; otherwise 0
   inputs: External_Activator [extracellular] (activates)
- TLR3_TICAM1_TICAM2_TBK1 [cytosol]: level 1 if S_262 = 1 and S_275 = 1; otherwise 0
   inputs: TLR3_TICAM1_TICAM2 [cytosol] (activates), TBK1 [cytosol] (activates)
- IKBKE [cytosol]: level 1 if S_259 = 1; otherwise 0
   inputs: External_Activator [extracellular] (activates)
- TNF_IKBKG_Complex [cytosol]: level 1 if S_64 = 1 and S_37 = 1 and S_223 = 1 and S_48 = 1; otherwise 0
   inputs: TNF_TNFRSF1A_FADD_TRADD_TRAF2_RIPK1 [cytosol] (activates), IKBKG [cytosol] (activates), IKBKB [cytosol] (activates), CHUK [cytosol] (activates)
- STAT1_STAT1nucleus_p1 [cytosol]: level 1 if S_251 = 1; otherwise 0
   inputs: STAT1_STAT1cytoplasm [cytosol] (activates)
- DIABLOcytoplasm [cytosol]: level 1 if S_173 = 1 and (S_317 = 1 or S_149 = 1 or S_59 = 1); otherwise 0
   inputs: BAX [cytosol] (activates), BAK1 [cytosol] (activates), tBID [cytosol] (activates), DIABLOmitochondria [cytosol] (activates)
- TICAM1 [cytosol]: level 1 if S_259 = 1; otherwise 0
   inputs: External_Activator [extracellular] (activates)
- TLR3 [cytosol]: level 1 if S_259 = 1; otherwise 0
   inputs: External_Activator [extracellular] (activates)
- Proteasome [cytosol]: level 1 if S_259 = 1; otherwise 0
   inputs: External_Activator [extracellular] (activates)
- IRF7 [cytosol]: level 1 if S_291 = 1; otherwise 0
   inputs: IKBKE_TBK1 [cytosol] (activates)
- BAD [cytosol]: level 1 if S_146 = 1; otherwise 0
   inputs: Mitochondrial_Activator [extracellular] (activates)
- cGAS2 [cytosol]: level 1 if S_99 = 1 and S_240 = 1; otherwise 0
   inputs: GAS2 [cytosol] (activates), CASP3nucleus [cytosol] (activates)
- IFNGR1 [cytosol]: level 1 if S_259 = 1; otherwise 0
   inputs: External_Activator [extracellular] (activates)
- JAK2 [cytosol]: level 1 if S_259 = 1; otherwise 0
   inputs: External_Activator [extracellular] (activates)
- TNF_TNFRSF1A_FADD_TRADD [cytosol]: level 1 if S_211 = 1 and S_25 = 1 and S_224 = 1; otherwise 0
   inputs: FADD [cytosol] (activates), TRADD [cytosol] (activates), TNF_TNFRSF1A [cytosol] (activates)
- BCL2A1 [cytosol]: level 1 if S_3 = 1; otherwise 0
   inputs: RELAp65_NFBK1p50nucleus [cytosol] (activates)
- BAG4_TNFRSF1A [cytosol]: level 1 if S_153 = 1 and S_82 = 1; otherwise 0
   inputs: TNFRSF1A [cytosol] (activates), BAG4 [cytosol] (activates)
- TLR2_TLR6_TOLLIP_MYD88_IRAK1_IRAK4_TRAF6 [cytosol]: level 1 if S_215 = 1 and S_208 = 1; otherwise 0
   inputs: TRAF6 [cytosol] (activates), TLR2_TLR6_TOLLIP_MYD88_IRAK1_IRAK4 [cytosol] (activates)
- IFNB1_IFNB1 [cytosol]: level 1 if S_135 = 1; otherwise 0
   inputs: IFNB1 [extracellular] (activates)
- CASP1 [cytosol]: level 1 if S_155 = 1 and S_261 = 1; otherwise 0
   inputs: CASP4 [cytosol] (activates), ProCASP1 [cytosol] (activates)
- MAP3K7IP1_MAP3K7IP2_MAP3K7 [cytosol]: level 1 if S_256 = 1 and S_78 = 1 and S_46 = 1 and S_111 = 1 or S_136 = 1 and S_78 = 1 and S_46 = 1 and S_111 = 1 or S_247 = 1 and S_78 = 1 and S_46 = 1 and S_111 = 1 or S_198 = 1 and S_78 = 1 and S_46 = 1 and S_111 = 1 or S_235 = 1 and S_78 = 1 and S_46 = 1 and S_111 = 1 or S_209 = 1 and S_78 = 1 and S_46 = 1 and S_111 = 1 or S_295 = 1 and S_78 = 1 and S_46 = 1 and S_111 = 1; otherwise 0
   inputs: TLR2_TLR6_TOLLIP_MYD88_IRAK1_IRAK4_TRAF6 [cytosol] (activates), TLR9_MYD88_IRAK1_IRAK4_TRAF6 [cytosol] (activates), MAP3K7IP2 [cytosol] (activates), TLR5_MYD88_IRAK1_IRAK4_TRAF6 [cytosol] (activates), MAP3K7IP1 [cytosol] (activates), ILIB_IL1R1_MYD88_IRAK1_IRAK4_TRAF6 [cytosol] (activates), TLR3_TICAM1_TICAM2_TRAF6 [cytosol] (activates), TLR1_TLR2_TIRAP_MYD88_IRAK2_IRAK1_IRAK4_TRAF6 [cytosol] (activates), TLR7_MYD88_IRAK1_IRAK4_TRAF6 [cytosol] (activates), MAP3K7 [cytosol] (activates)
- TLR7_MYD88_IRAK1_IRAK4 [cytosol]: level 1 if S_84 = 1 and S_70 = 1 and S_118 = 1 and S_144 = 1; otherwise 0
   inputs: IRAK1 [cytosol] (activates), TLR7_TLR7 [cytosol] (activates), MYD88 [cytosol] (activates), IRAK4 [cytosol] (activates)
- FASLGgene [cytosol]: level 1 if S_43 = 1 or S_53 = 1; otherwise 0
   inputs: IRF1_IRF1nucleus [cytosol] (activates), TP53nucleus [cytosol] (activates)
- IRF3_IRF3nucleus [cytosol]: level 1 if S_49 = 1; otherwise 0
   inputs: IRF3_IRF3cytoplasm [cytosol] (activates)
- LMNA [cytosol]: level 1 if S_259 = 1; otherwise 0
   inputs: External_Activator [extracellular] (activates)
- ENDOGmitochondria [cytosol]: level 1 if S_146 = 1; otherwise 0
   inputs: Mitochondrial_Activator [extracellular] (activates)
- PARP [cytosol]: level 1 if S_259 = 1; otherwise 0
   inputs: External_Activator [extracellular] (activates)
- TRAF6 [cytosol]: level 1 if S_259 = 1; otherwise 0
   inputs: External_Activator [extracellular] (activates)
- TLR1_TLR2_TIRAP_MYD88_IRAK2_IRAK1_IRAK4_TRAF6 [cytosol]: level 1 if S_76 = 1 and S_208 = 1; otherwise 0
   inputs: TLR1_TLR2_TIRAP_MYD88_IRAK2_IRAK1_IRAK4 [cytosol] (activates), TRAF6 [cytosol] (activates)
- EIF2S1 [cytosol]: level 1 if S_30 = 1; otherwise 0
   inputs: EIF2AK2gene [cytosol] (activates)
- TNF_TNFRSF1A [cytosol]: level 1 if S_290 = 1; otherwise 0
   inputs: TNF_BAG4_TNFRSF1A [cytosol] (activates)
- SOD2gene [cytosol]: level 1 if S_3 = 1; otherwise 0
   inputs: RELAp65_NFBK1p50nucleus [cytosol] (activates)
- ILIB_IL1R1 [cytosol]: level 1 if S_252 = 1 and S_320 = 1; otherwise 0
   inputs: ILIB [extracellular] (activates), IL1R1 [cytosol] (activates)
- ProCASP3 [cytosol]: level 1 if S_100 = 1; otherwise 0
   inputs: CASP3_Activator [extracellular] (activates)
- TLR2_TLR6_TOLLIP_MYD88_IRAK1_IRAK4 [cytosol]: level 1 if S_221 = 1 and S_70 = 1 and S_253 = 1 and S_118 = 1 and S_144 = 1; otherwise 0
   inputs: IRAK1 [cytosol] (activates), TOLLIP [cytosol] (activates), TLR2_TLR6 [cytosol] (activates), MYD88 [cytosol] (activates), IRAK4 [cytosol] (activates)
- ISGF3nucleus [cytosol]: level 1 if S_65 = 1; otherwise 0
   inputs: ISGF3cytoplasm [cytosol] (activates)
- STAT1_STAT2 [cytosol]: level 1 if S_88 = 1 and S_304 = 1; otherwise 0
   inputs: STAT2 [cytosol] (activates), STAT1 [cytosol] (activates)
- FASLG_FAS_FADD_FAF1_DAXX_CFLAR [cytosol]: level 1 if S_238 = 1 and S_171 = 1; otherwise 0
   inputs: CFLAR [cytosol] (activates), FASLG_FAS_FADD_FAF1_DAXX [cytosol] (activates)
- BCL3_NFKB2p52_NFKB2p52 [cytosol]: level 1 if S_120 = 1 and S_22 = 1; otherwise 0
   inputs: NFKB2p52_NFKB2p52nucleus [cytosol] (activates), BCL3 [cytosol] (activates)
- IKBKG_CHUK_IKBKB [cytosol]: level 1 if S_37 = 1 and S_201 = 1 and S_223 = 1 and S_48 = 1 or S_276 = 1 and S_37 = 1 and S_223 = 1 and S_48 = 1; otherwise 0
   inputs: IKBKG [cytosol] (activates), TLR3_TICAM1_TICAM2_RIPK1_RIPK3 [cytosol] (activates), MAP3K7IP1_MAP3K7IP2_MAP3K7 [cytosol] (activates), IKBKB [cytosol] (activates), CHUK [cytosol] (activates)
- TLR2_TLR6 [cytosol]: level 1 if S_139 = 1 and S_50 = 1 and S_230 = 1; otherwise 0
   inputs: Diacyl_Lipopeptides [cytosol] (activates), TLR6 [cytosol] (activates), TLR2 [cytosol] (activates)
- IRF1_IRF1cytoplasm [cytosol]: level 1 if S_94 = 1; otherwise 0
   inputs: IRF1cytoplasm [cytosol] (activates)
- IKBKB [cytosol]: level 1 if S_259 = 1; otherwise 0
   inputs: External_Activator [extracellular] (activates)
- TRADD [cytosol]: level 1 if S_259 = 1; otherwise 0
   inputs: External_Activator [extracellular] (activates)
- ProCASP7 [cytosol]: level 1 if S_193 = 1; otherwise 0
   inputs: CASP7_Activator [extracellular] (activates)
- Flagellin [cytosol]: level 1 if S_15 = 1; otherwise 0
   inputs: Bacteria [extracellular] (activates)
- NFKB2p100 [cytosol]: level 1 if S_259 = 1; otherwise 0
   inputs: External_Activator [extracellular] (activates)
- NFKB2p52_RELBcytoplasm [cytosol]: level 1 if S_274 = 1 and S_188 = 1; otherwise 0
   inputs: Proteasome [cytosol] (activates), NFKB2p100_RELB_Ub [cytosol] (activates)
- HSPA1A [cytosol]: level 1 if S_259 = 1; otherwise 0
   inputs: External_Activator [extracellular] (activates)
- TLR6 [cytosol]: level 1 if S_259 = 1; otherwise 0
   inputs: External_Activator [extracellular] (activates)
- CFLARgene [cytosol]: level 1 if S_3 = 1; otherwise 0
   inputs: RELAp65_NFBK1p50nucleus [cytosol] (activates)
- IER3gene [cytosol]: level 1 if S_3 = 1; otherwise 0
   inputs: RELAp65_NFBK1p50nucleus [cytosol] (activates)
- EP300 [cytosol]: level 1 if S_259 = 1; otherwise 0
   inputs: External_Activator [extracellular] (activates)
- TNFRSF10B [cytosol]: level 1 if S_259 = 1; otherwise 0
   inputs: External_Activator [extracellular] (activates)
- TLR5_MYD88_IRAK1_IRAK4_TRAF6 [cytosol]: level 1 if S_243 = 1 and S_208 = 1; otherwise 0
   inputs: TLR5_MYD88_IRAK1_IRAK4 [cytosol] (activates), TRAF6 [cytosol] (activates)
- BIRC2 [cytosol]: level 1 if S_259 = 1; otherwise 0
   inputs: External_Activator [extracellular] (activates)
- CASP9 [cytosol]: level 1 if S_32 = 1; otherwise 0
   inputs: CASP6_Activator [extracellular] (activates)
- FASLG_FAS_FADD_FAF1_DAXX [cytosol]: level 1 if S_267 = 1 and S_266 = 1 and S_25 = 1 and S_14 = 1; otherwise 0
   inputs: FASLG_FAS [cytosol] (activates), DAXX [cytosol] (activates), FADD [cytosol] (activates), FAF1 [cytosol] (activates)
- IFNGR2 [cytosol]: level 1 if S_259 = 1; otherwise 0
   inputs: External_Activator [extracellular] (activates)
- CASP3nucleus [cytosol]: level 1 if S_114 = 1; otherwise 0
   inputs: CASP3cytoplasm [cytosol] (activates)
- TNFSF10gene [cytosol]: level 1 if S_11 = 1 or S_53 = 1; otherwise 0
   inputs: IRF5_IRF5nucleus [cytosol] (activates), IRF1_IRF1nucleus [cytosol] (activates)
- cLMNA [cytosol]: level 1 if S_205 = 1 and S_309 = 1; otherwise 0
   inputs: CASP6nucleus [cytosol] (activates), LMNA [cytosol] (activates)
- TLR5_MYD88_IRAK1_IRAK4 [cytosol]: level 1 if S_133 = 1 and S_70 = 1 and S_118 = 1 and S_144 = 1; otherwise 0
   inputs: IRAK1 [cytosol] (activates), TLR5_TLR5 [cytosol] (activates), MYD88 [cytosol] (activates), IRAK4 [cytosol] (activates)
- CYBBgene [cytosol]: level 1 if S_58 = 1 and S_271 = 1; otherwise 0
   inputs: IRF8 [cytosol] (activates), SPI1 [cytosol] (activates)
- NFKB2p100_NFKB2p100_Ub [cytosol]: level 1 if S_156 = 1 and S_167 = 1; otherwise 0
   inputs: NFKB2p100_NFKB2p100cytoplasm [cytosol] (activates), Ub [cytosol] (activates)
- Fragmented_DNAcytoplasm [cytosol]: level 1 if S_73 = 1; otherwise 0
   inputs: DNA_Fragmentation [cytosol] (activates)
- TLR9_MYD88_IRAK1_IRAK4_TRAF6 [cytosol]: level 1 if S_298 = 1 and S_208 = 1; otherwise 0
   inputs: TRAF6 [cytosol] (activates), TLR9_MYD88_IRAK1_IRAK4 [cytosol] (activates)
- PTP [cytosol]: level 1 if S_259 = 1; otherwise 0
   inputs: External_Activator [extracellular] (activates)
- TNF_TNFRSF1B_TRAF2 [cytosol]: level 1 if S_315 = 1 and S_90 = 1; otherwise 0
   inputs: TNF_TNFRSF1B [cytosol] (activates), TRAF2cytoplasm [cytosol] (activates)
- TNFSF13B_TNFRSF17_TRAF5 [cytosol]: level 1 if S_17 = 1 and S_109 = 1; otherwise 0
   inputs: TRAF5 [cytosol] (activates), TNFSF13B_TNFRSF17 [cytosol] (activates)
- STAT1_STAT1cytoplasm [cytosol]: level 1 if S_88 = 1 and S_180 = 1; otherwise 0
   inputs: PRKCD [cytosol] (activates), STAT1 [cytosol] (activates)
- TOLLIP [cytosol]: level 1 if S_259 = 1; otherwise 0
   inputs: External_Activator [extracellular] (activates)
- TP53cytoplasm [cytosol]: level 1 if S_141 = 1; otherwise 0
   inputs: EIF2AK2_PRKRA [cytosol] (activates)
- IRAK2 [cytosol]: level 1 if S_259 = 1; otherwise 0
   inputs: External_Activator [extracellular] (activates)
- TLR3_TICAM1_TICAM2_TRAF6 [cytosol]: level 1 if S_262 = 1 and S_208 = 1; otherwise 0
   inputs: TLR3_TICAM1_TICAM2 [cytosol] (activates), TRAF6 [cytosol] (activates)
- FASgene [cytosol]: level 1 if S_3 = 1; otherwise 0
   inputs: RELAp65_NFBK1p50nucleus [cytosol] (activates)
- Fragmented_DNAnucleus [cytosol]: level 1 if S_178 = 1 and (S_13 = 1 or S_98 = 1); otherwise 0
   inputs: DNA [cytosol] (activates), PDCD8nucleus [cytosol] (activates), ENDOGnucleus [cytosol] (activates)
- NOS2Agene [cytosol]: level 1 if S_259 = 1; otherwise 0
   inputs: IRF2 [cytosol] (inhibits), External_Activator [extracellular] (activates)
- CASP4 [cytosol]: level 1 if S_169 = 1; otherwise 0
   inputs: ProCASP4 [cytosol] (activates)
- TLR3_TICAM1_TICAM2 [cytosol]: level 1 if S_6 = 1 and S_186 = 1 and S_121 = 1; otherwise 0
   inputs: TICAM1 [cytosol] (activates), TICAM2 [cytosol] (activates), TLR3_TLR3 [cytosol] (activates)
- IL12Bgene [cytosol]: level 1 if S_53 = 1; otherwise 0
   inputs: IRF1_IRF1nucleus [cytosol] (activates)
- IFIT2gene [cytosol]: level 1 if S_19 = 1 and (S_204 = 1 or S_27 = 1) or S_216 = 1; otherwise 0
   inputs: IRF3_IRF3nucleus [cytosol] (activates), IRF3_IRF7nucleus [cytosol] (activates), ISGF3nucleus [cytosol] (activates), CBP [cytosol] (activates)
- DAXX [cytosol]: level 1 if S_259 = 1; otherwise 0
   inputs: External_Activator [extracellular] (activates)
- FASLG_FAS [cytosol]: level 1 if S_67 = 1 and S_299 = 1; otherwise 0
   inputs: FAS [cytosol] (activates), FASLG [extracellular] (activates)
- TNFSF10_TNFRSF10A [cytosol]: level 1 if S_142 = 1 and S_159 = 1; otherwise 0
   inputs: TNFSF10 [extracellular] (activates), TNFRSF10A [cytosol] (activates)
- EIF2AK2cytoplasm [cytosol]: level 1 if S_1 = 1; otherwise 0
   inputs: dsRNA [cytosol] (activates)
- CXCL10gene [cytosol]: level 1 if S_19 = 1 and (S_204 = 1 or S_27 = 1) or S_216 = 1; otherwise 0
   inputs: IRF3_IRF3nucleus [cytosol] (activates), IRF3_IRF7nucleus [cytosol] (activates), ISGF3nucleus [cytosol] (activates), CBP [cytosol] (activates)
- SPI1 [cytosol]: level 1 if S_259 = 1; otherwise 0
   inputs: External_Activator [extracellular] (activates)
- CD40_CD40LG [cytosol]: level 1 if S_312 = 1 and S_124 = 1; otherwise 0
   inputs: CD40 [cytosol] (activates), CD40LG [extracellular] (activates)
- CASP3gene [cytosol]: level 1 if S_11 = 1 or S_114 = 1; otherwise 0
   inputs: IRF5_IRF5nucleus [cytosol] (activates), CASP3cytoplasm [cytosol] (activates)
- NFKB2p100_RELB_Ub [cytosol]: level 1 if S_177 = 1 and S_167 = 1; otherwise 0
   inputs: Ub [cytosol] (activates), NFKB2p100_RELBcytoplasm [cytosol] (activates)
- TBK1 [cytosol]: level 1 if S_259 = 1; otherwise 0
   inputs: External_Activator [extracellular] (activates)
- TLR3_TICAM1_TICAM2_RIPK1_RIPK3 [cytosol]: level 1 if S_104 = 1 and S_122 = 1; otherwise 0
   inputs: RIPK3 [cytosol] (activates), TLR3_TICAM1_TICAM2_RIPK1 [cytosol] (activates)
- IL1Bgene [cytosol]: level 1 if S_58 = 1 and S_271 = 1; otherwise 0
   inputs: IRF8 [cytosol] (activates), SPI1 [cytosol] (activates)
- BCL2 [cytosol]: level 1 if S_146 = 1; otherwise 0
   inputs: Mitochondrial_Activator [extracellular] (activates)
- TNFRSF17 [cytosol]: level 1 if S_259 = 1; otherwise 0
   inputs: External_Activator [extracellular] (activates)
- BIRC4cytoplasm [cytosol]: level 1 if not (S_39 = 1 or S_185 = 1); otherwise 0
   inputs: HTRA2cytoplasm [cytosol] (inhibits), DIABLOcytoplasm [cytosol] (inhibits)
- IRF5 [cytosol]: level 1 if S_117 = 1 or S_57 = 1 or S_308 = 1; otherwise 0
   inputs: TLR9_MYD88_TRAF6_IRF5 [cytosol] (activates), Virus [extracellular] (activates), TLR7_MYD88_TRAF6_IRF5 [cytosol] (activates)
- IFNAgene [cytosol]: level 1 if S_175 = 1 or S_53 = 1 or S_204 = 1 or S_11 = 1 or S_216 = 1 or S_107 = 1 or S_38 = 1 or S_27 = 1; otherwise 0
   inputs: IRF3_IRF3nucleus [cytosol] (activates), ISGF3nucleus [cytosol] (activates), IRF3_IRF7nucleus [cytosol] (activates), IRF7_IRF7nucleus [cytosol] (activates), IRF5_IRF5nucleus [cytosol] (activates), IRF3_IRF5nucleus [cytosol] (activates), IRF1_IRF1nucleus [cytosol] (activates), IRF2 [cytosol] (inhibits), STAT1_STAT1_IRF9nucleus [cytosol] (activates)
- BCL2A1gene [cytosol]: level 1 if S_3 = 1; otherwise 0
   inputs: RELAp65_NFBK1p50nucleus [cytosol] (activates)
- CD40_CD40LG_TRAF3 [cytosol]: level 1 if S_272 = 1 and S_92 = 1; otherwise 0
   inputs: TRAF3 [cytosol] (activates), CD40_CD40LG [cytosol] (activates)
- NFKB1_p50 [cytosol]: level 1 if S_172 = 1; otherwise 0
   inputs: RELA_NFKB1_Activator [extracellular] (activates)
- TRAF1gene [cytosol]: level 1 if S_3 = 1; otherwise 0
   inputs: RELAp65_NFBK1p50nucleus [cytosol] (activates)
- Inactive_DNA_Repair [cytosol]: level 1 if S_126 = 1; otherwise 0
   inputs: IPARP [cytosol] (activates)
- IRF5_IRF5cytoplasm [cytosol]: level 1 if S_281 = 1; otherwise 0
   inputs: IRF5 [cytosol] (activates)
- TNF_BAG4_TNFRSF1A [cytosol]: level 1 if S_28 = 1 and S_197 = 1; otherwise 0
   inputs: BAG4_TNFRSF1A [cytosol] (activates), TNF [extracellular] (activates)
- IKBKE_TBK1 [cytosol]: level 1 if S_33 = 1 and S_275 = 1 and S_182 = 1; otherwise 0
   inputs: TBK1 [cytosol] (activates), IKBKE [cytosol] (activates), TLR4_TICAM1_TICAM2 [cytosol] (activates)
- IRF7_IRF7cytoplasm [cytosol]: level 1 if S_189 = 1; otherwise 0
   inputs: IRF7 [cytosol] (activates)
- CYCScytoplasm [cytosol]: level 1 if S_151 = 1 and (S_317 = 1 or S_149 = 1 or S_59 = 1); otherwise 0
   inputs: BAX [cytosol] (activates), BAK1 [cytosol] (activates), tBID [cytosol] (activates), CYCSmytochondria [cytosol] (activates)
- IDFFA [cytosol]: level 1 if S_41 = 1 and S_240 = 1; otherwise 0
   inputs: DFFA [cytosol] (activates), CASP3nucleus [cytosol] (activates)
- TLR7_MYD88_IRAK1_IRAK4_TRAF6 [cytosol]: level 1 if S_202 = 1 and S_208 = 1; otherwise 0
   inputs: TRAF6 [cytosol] (activates), TLR7_MYD88_IRAK1_IRAK4 [cytosol] (activates)
- STAT1gene [cytosol]: level 1 if S_53 = 1; otherwise 0
   inputs: IRF1_IRF1nucleus [cytosol] (activates)
- CASP8 [cytosol]: level 1 if S_89 = 1 and (S_47 = 1 or S_9 = 1 or S_218 = 1 or S_238 = 1); otherwise 0
   inputs: TNFSF10_TNFRSF10A_FADD [cytosol] (activates), TNFSF10_TNFSF10B_FADD [cytosol] (activates), ProCASP8 [cytosol] (activates), FASLG_FAS_FADD_FAF1_DAXX_CFLAR [cytosol] (activates), FASLG_FAS_FADD_FAF1_DAXX [cytosol] (activates)
- TLR9_MYD88_IRAK1_IRAK4 [cytosol]: level 1 if S_150 = 1 and S_70 = 1 and S_118 = 1 and S_144 = 1; otherwise 0
   inputs: IRAK1 [cytosol] (activates), MYD88 [cytosol] (activates), TLR9_TLR9 [cytosol] (activates), IRAK4 [cytosol] (activates)
- FAS [cytosol]: level 1 if S_259 = 1; otherwise 0
   inputs: External_Activator [extracellular] (activates)
- ENDOGcytoplasm [cytosol]: level 1 if S_59 = 1 and S_206 = 1; otherwise 0
   inputs: tBID [cytosol] (activates), ENDOGmitochondria [cytosol] (activates)
- IRF2gene [cytosol]: level 1 if S_53 = 1; otherwise 0
   inputs: IRF1_IRF1nucleus [cytosol] (activates)
- NFKB2p52_NFKB2p52cytoplasm [cytosol]: level 1 if S_245 = 1 and S_188 = 1; otherwise 0
   inputs: Proteasome [cytosol] (activates), NFKB2p100_NFKB2p100_Ub [cytosol] (activates)
- STAT2 [cytosol]: level 1 if S_35 = 1; otherwise 0
   inputs: IFNAR [cytosol] (activates)
- BCL2_BAX [cytosol]: level 1 if S_278 = 1 and S_317 = 1; otherwise 0
   inputs: BAX [cytosol] (activates), BCL2 [cytosol] (activates)
- IFNAR2 [cytosol]: level 1 if S_259 = 1; otherwise 0
   inputs: External_Activator [extracellular] (activates)
- TAP1gene [cytosol]: level 1 if S_163 = 1 or S_53 = 1; otherwise 0
   inputs: IRF1_IRF1nucleus [cytosol] (activates), IRF2 [cytosol] (activates)
- TLR9_MYD88_TRAF6_IRF5 [cytosol]: level 1 if S_150 = 1 and S_208 = 1 and S_118 = 1 and not (S_281 = 1); otherwise 0
   inputs: IRF5 [cytosol] (inhibits), TRAF6 [cytosol] (activates), MYD88 [cytosol] (activates), TLR9_TLR9 [cytosol] (activates)
- CASP6nucleus [cytosol]: level 1 if S_16 = 1; otherwise 0
   inputs: CASP6cytoplasm [cytosol] (activates)
- IRF4 [cytosol]: level 1 if S_259 = 1; otherwise 0
   inputs: External_Activator [extracellular] (activates)
- PDCD8mitochondria [cytosol]: level 1 if S_146 = 1; otherwise 0
   inputs: Mitochondrial_Activator [extracellular] (activates)
- CD40 [cytosol]: level 1 if S_259 = 1; otherwise 0
   inputs: External_Activator [extracellular] (activates)
- ICAM1gene [cytosol]: level 1 if S_8 = 1; otherwise 0
   inputs: STAT1_STAT1nucleus_p2 [cytosol] (activates)
- BCL2L1gene [cytosol]: level 1 if S_3 = 1; otherwise 0
   inputs: RELAp65_NFBK1p50nucleus [cytosol] (activates)
- TNF_TNFRSF1B [cytosol]: level 1 if S_28 = 1 and S_105 = 1; otherwise 0
   inputs: TNF [extracellular] (activates), TNFRSF1B [cytosol] (activates)
- IRF9 [cytosol]: level 1 if S_259 = 1; otherwise 0
   inputs: External_Activator [extracellular] (activates)
- BAX [cytosol]: level 1 if S_146 = 1; otherwise 0
   inputs: Mitochondrial_Activator [extracellular] (activates)
- Cell_Shrinkage [cytosol]: level 1 if S_191 = 1 or S_242 = 1; otherwise 0
   inputs: cGAS2 [cytosol] (activates), cLMNA [cytosol] (activates)
- HTRA2mitochondria [cytosol]: level 1 if S_146 = 1; otherwise 0
   inputs: Mitochondrial_Activator [extracellular] (activates)
- IL1R1 [cytosol]: level 1 if S_259 = 1; otherwise 0
   inputs: External_Activator [extracellular] (activates)
- BCL2L1_BAD [cytosol]: level 1 if S_95 = 1 and S_190 = 1; otherwise 0
   inputs: BCL2L1mitochondria [cytosol] (activates), BAD [cytosol] (activates)